Organism: Homo sapiens
Category: Metabolite Pathway / Physiological

Summary
Salty taste transduction is primarily triggered by the presence of sodium ions (Na⁺) from salty foods. These ions enter specialized taste receptor cells through epithelial sodium channels (ENaCs), especially in areas of the tongue with high sodium sensitivity. The influx of Na⁺ causes the taste cell to depolarize, generating a receptor potential. This depolarization opens voltage-gated calcium channels, leading to an influx of calcium ions, which in turn triggers the release of neurotransmitters. These neurotransmitters activate sensory neurons that carry the signal to the brain, where it is perceived as a salty taste. This pathway allows the body to detect and regulate sodium intake, which is essential for maintaining electrolyte balance and proper cellular function.

Proteins
Amiloride-sensitive sodium channel subunit alpha (SCNN1A, P37088); ADP/ATP translocase 1 (SLC25A4, P12235); Amiloride-sensitive sodium channel subunit gamma (SCNN1G, P51170)

Genes in the diagram
CALHM3, CALHM1, P2RX3, SCNN1B

Compounds and other labels in the diagram
Adenosine triphosphate; Calcium; Protein; Sodium

References
PMID 17468883, PMID 27693233, PMID 25732997, PMID 2823266, PMID 7490094, PMID 7762608, PMID 12107247, PMID 9813171, PMID 8278374, PMID 8023962, PMID 9654208

Pathway: Taste Transduction: Salty (SMP0703403)